Pathway figure: Schematic diagram depicting the proposed signaling pathway involved in interferon-induced transmembrane protein 1 (IFITM1) upregulation in SUM149 cells
Paper: Interferon-induced transmembrane protein 1 (IFITM1) overexpression enhances the aggressive phenotype of SUM149 inflammatory breast cancer cells in a signal transducer and activator of transcription 2 (STAT2)-dependent manner. Joshua Ogony, et al. Breast Cancer Res. 2016;18:25. PMC4761146, F9
Possible Homo sapiens genes, matched automatically to the figure's text: IFNAR2, TYK2, IRF9, IFITM1, STAT2

Caption: Schematic diagram depicting the proposed signaling pathway involved in interferon-induced transmembrane protein 1 (IFITM1) upregulation in SUM149 cells. IFITM1 is one of the interferon-stimulated genes (ISGs) that are induced through the canonical Janus kinase/signal transducer and activator of transcription (JAK-STAT) pathway due to increased expression of interferon α (IFNα). The binding of IFNα to its receptor interferon (alpha, beta and omega) receptor (IFNAR1/2) leads to the induction of the canonical JAK-STAT pathway, which involves phosphorylation of STAT1, STAT2, and the formation of the complex interferon-stimulated gene factor 3 (ISGF3), ultimately inducing many ISGs, including IFITM1. In the nucleus, ISGF3 recruits chromatin remodeling complex brahma-related gene 1 (BRG1) via STAT2 to remodel the promoter and expose interferon-stimulated response element (ISRE)/interferon gamma-activated site (GAS) for transcription factor binding. Alternatively, STAT2 can homodimerize upon phosphorylation, and bind interferon regulatory factor 9 (IRF9) to form a non-ISGF3 complex that is capable of binding the GAS or ISRE/IRF sequences at the promoter region of a subset of ISGs and induce their transcription without the participation of STAT1 in a noncanonical interferon signaling pathway. The presence of both GAS and ISRE/IRF consensus sequences at the IFITM1 promoter suggests that its transcription can be induced by both canonical and noncanonical signaling pathways, resulting in its overexpression in SUM149 cells
